Curated chemical-gene interactions, Comparative Toxicogenomics Database
Organism: Canis lupus familiaris

Effects on cell and tissue processes:
- the compound results in decreased regulation of blood pressure, in Cardiovascular System (PMID 6149986)
- the compound results in decreased regulation of heart rate, in Heart (PMID 6149986)

Compound: tilisolol (MeSH C036593)
